MNXR197747: presqualene diphosphate synthase

Reaction: diphosphate + presqualene diphosphate = 2 (2E,6E)-farnesyl diphosphate
Mass and charge balanced.
EC numbers: 2.5.1.103 (presqualene diphosphate synthase)

The same reaction in each source database:
- Rhea 22672: 2 (2E,6E)-farnesyl diphosphate = presqualene diphosphate + diphosphate
- VMH HMR_1465: Diphosphate + presqualene diphosphate(3-) => 2 Farnesyl diphosphate
- VMH r0170: 2 Farnesyl diphosphate => Diphosphate + presqualene diphosphate(3-)
